Automatic matches of the figure's words to Homo sapiens gene names (unchecked): GABPA, NFE2L2, TMPRSS11D, KEAP1, TNF, CBLIF

Caption: Schematic illustrating the possible mechanisms of neuroprotective effects of VPA after TBI. As illustrated, TBI-induced microglial activation initiates neuron-glia neuroinflammatory by producing a wide array of proinflammatory factors or mediators such as TNF, IL and INF. Under inflammatory conditions, elevated ROS can enhance Keap1 oxidation causing release of Nrf2. After translocation to the nucleus, Nrf2 binds to antioxidant response element (ARE) initiating expression of antioxidative genes. The expression and translocation of Nrf2 is related to histone deacetylase (HDAC) enzymatic activity and the levels of histone acetylation. VPA controls antioxidant levels and autophagy through regulation of the Nrf2/ARE signaling pathway by inhibiting both the expression and activity of HDAC3. This inhibition further reduces TBI-induced microglial activation and the subsequent inflammatory response, ultimately leading to neuroprotection.
Paper: Valproic Acid Attenuates Traumatic Brain Injury-Induced Inflammation in Vivo: Involvement of Autophagy and the Nrf2/ARE Signaling Pathway. Xiangrong Chen, et al. Front Mol Neurosci. 2018;11:117. PMC5913341, F7
Pathway figure: Schematic illustrating the possible mechanisms of neuroprotective effects of VPA after TBI
